Organism: Homo sapiens

Regulation collected from pathway and interaction resources:
NFKB1 (Nuclear factor NF-kappa-B p105 subunit) induces transcription of [this gene product] [TransmiR; PMID 24885472, 27040383]
RELA (Transcription factor p65) induces transcription of [this gene product] [TransmiR; PMID 20144951, 25595716]
HDAC2 (Histone deacetylase 2) represses transcription of [this gene product] [TransmiR; PMID 26436920]
HIF1A (Hypoxia-inducible factor 1-alpha) induces transcription of [this gene product] [TransmiR; PMID 27783707]
MYC (Myc proto-oncogene protein) induces transcription of [this gene product] [TransmiR; PMID 23528537]
NR1H3 (Oxysterols receptor LXR-alpha) induces transcription of [this gene product] [TransmiR; PMID 26669941]
POU5F1 (POU domain, class 5, transcription factor 1) induces transcription of [this gene product] [TransmiR; PMID 24960162]
SP1 (Transcription factor Sp1) induces transcription of [this gene product] [TransmiR; PMID 26436920]
TEAD2 (Transcriptional enhancer factor TEF-4) induces transcription of [this gene product] [TransmiR; PMID 26272168]
YAP1 (Transcriptional coactivator YAP1) induces transcription of [this gene product] [TransmiR; PMID 26272168]

Target: hsa-miR-130a-5p
Identifier: MIMAT0004593